Equation: N-terminal L-methionyl-L-alanyl-[protein] + acetyl-CoA = N-terminal N(alpha)-acetyl-L-methionyl-L-alanyl-[protein] + CoA + H(+)
Left side:
- N-terminal L-methionyl-L-alanyl-[protein]: GENERIC:12726; reactive part N-terminal L-methionyl-L-alanine residue (CHEBI:133398)
- acetyl-CoA [acetyl-CoA(4−)]: CHEBI:57288; formula C23H34N7O17P3S, charge -4; SMILES CC(=O)SCCNC(=O)CCNC(=O)[C@H](O)C(C)(C)COP(=O)([O-])OP(=O)([O-])OC[C@H]1O[C@@H](n2cnc3c(N)ncnc32)[C@H](O)[C@@H]1OP(=O)([O-])[O-]
Right side:
- N-terminal N(alpha)-acetyl-L-methionyl-L-alanyl-[protein]: GENERIC:12727; reactive part N-terminal N(alpha)-acetyl-L-methionyl-L-alanine residue (CHEBI:133399)
- CoA [coenzyme A(4−)]: CHEBI:57287; formula C21H32N7O16P3S, charge -4; SMILES CC(C)(COP(=O)([O-])OP(=O)([O-])OC[C@H]1O[C@@H](n2cnc3c(N)ncnc32)[C@H](O)[C@@H]1OP(=O)([O-])[O-])[C@@H](O)C(=O)NCCC(=O)NCCS
- H(+) [hydron]: CHEBI:15378; formula H, charge 1; SMILES [H+]
Reaction SMILES (left to right): *C(=O)[C@H](C)NC(=O)[C@@H]([NH3+])CCSC.CC(=O)SCCNC(=O)CCNC(=O)[C@H](O)C(C)(C)COP(=O)([O-])OP(=O)([O-])OC[C@H]1O[C@@H](N2C=NC3=C2N=CN=C3N)[C@H](O)[C@@H]1OP(=O)([O-])[O-]>>*C(=O)[C@H](C)NC(=O)[C@H](CCSC)NC(C)=O.CC(C)(COP(=O)([O-])OP(=O)([O-])OC[C@H]1O[C@@H](N2C=NC3=C2N=CN=C3N)[C@H](O)[C@@H]1OP(=O)([O-])[O-])[C@@H](O)C(=O)NCCC(=O)NCCS.[H+]
Status: approved, chemically balanced.
Specific form of: N-terminal L-methionyl-[protein] + acetyl-CoA = N-terminal N(alpha)-acetyl-L-methionyl-[protein] + CoA + H(+) (RHEA:75239)

Enzymes curated in Swiss-Prot (10 proteins, 10 organisms):
- Homo sapiens (Human): NAA50 (Q9GZZ1; experimental; PMID:19744929, PMID:21900231, PMID:22311970, PMID:27484799)
- Mycobacterium tuberculosis (strain ATCC 25618 / H37Rv): rimI (I6YG32; experimental; PMID:27353550)
- Saccharomyces cerevisiae (strain ATCC 204508 / S288c) (Baker's yeast): NAT5 (Q08689; experimental; PMID:25886145)
- Bos taurus (Bovine): NAA50 (Q0IIJ0; by similarity)
- Danio rerio (Zebrafish) (Brachydanio rerio): naa50 (Q6DBY2; by similarity)
- Drosophila melanogaster (Fruit fly): san (Q9NHD5; by similarity)
- Mus musculus (Mouse): Naa50 (Q6PGB6; by similarity)
- Pongo abelii (Sumatran orangutan) (Pongo pygmaeus abelii): NAA50 (Q5RF28; by similarity)
- Xenopus laevis (African clawed frog): naa50 (Q6GP53; by similarity)
- Xenopus tropicalis (Western clawed frog) (Silurana tropicalis): naa50 (Q5XGA9; by similarity)

Literature: PMID:18801358, PMID:17502424, PMID:19744929, PMID:25886145, PMID:27353550

Enzyme classification: EC 2.3.1.258, N-terminal methionine N(alpha)-acetyltransferase NatE
Gene Ontology function: GO:0120518 protein N-terminal-methionine acetyltransferase activity
Cross-references: MetaCyc RXN-17869
Rhea entry RHEA:50564.
